SPRR2E: pathway-derived functional interactions
Reactome functional interaction network. Organism: Homo sapiens.

- SPRR2E is acted on by [catalysis] CASP14.
- SPRR2E is functionally linked, without direction, to [same complex, shared input] CDSN, CSTA, EVPL, IVL, LCE1A, LCE3D, LORICRIN, PI3, PPL, RPTN, TCHH, TGM1.